Reaction: UDP (MNXM1102128) + H(+) (MNXM1) + Red-Thioredoxin (MNXM741336) = dUDP (MNXM572) + Ox-Thioredoxin (MNXM729080) + H2O (WATER)
Mass and charge balanced.
Compounds:
- UDP (MNXM1102128; chebi:58223), C9H11N2O12P2, charge -3, SMILES O=C1C=CN([C@@H]2O[C@H](COP(=O)([O-])OP(=O)([O-])[O-])[C@@H](O)[C@H]2O)C(=O)N1
- H(+) (MNXM1; mnx:PROTON), H, charge 1, SMILES [H+]
- Red-Thioredoxin (MNXM741336; seedM:cpd28060), C10H14N4O4S2*4, charge 0, SMILES [*][NH2+]C(C[S-])C(=O)NC([*])C(=O)NC([*])C(=O)NC(CS)C([*])=O
- dUDP (MNXM572; chebi:60471), C9H11N2O11P2, charge -3, SMILES O=C1C=CN([C@H]2C[C@H](O)[C@@H](COP(=O)([O-])OP(=O)([O-])[O-])O2)C(=O)N1
- Ox-Thioredoxin (MNXM729080; seedM:cpd27735), C10H13N4O4S2*4, charge 1, SMILES [*][NH2+]C1CSSCC(C([*])=O)NC(=O)C([*])NC(=O)C([*])NC1=O
- H2O (WATER; mnx:WATER), H2O, charge 0, SMILES [H]O[H]

The same reaction in each source database:
- ModelSEED: H2O + dUDP + Ox-Thioredoxin = UDP + Red-Thioredoxin

Names: UDPREDUCT-RXN.c; ribonucleoside-diphosphate reductase
EC numbers: 1.17.4.1 (ribonucleoside-diphosphate reductase)
Source identifiers: ModelSEED rxn27415
MetaNetX MNXR178048
